Reaction: angiotensin I + H2O = His-Ala + angiotensin II
Not balanced or not checked.
Compounds:
- angiotensin I (MNXM10710; chebi:147350), C62H89N17O14, charge 0, SMILES CC[C@H](C)[C@H](NC(=O)[C@H](CC1=CC=C(O)C=C1)NC(=O)[C@@H](NC(=O)[C@H](CCCNC(N)=[NH2+])NC(=O)[C@@H]([NH3+])CC(=O)[O-])C(C)C)C(=O)N[C@@H](CC1=CN=CN1)C(=O)N1CCC[C@H]1C(=O)N[C@@H](CC1=CC=CC=C1)C(=O)N[C@@H](CC1=CNC=N1)C(=O)N[C@@H](CC(C)C)C(=O)[O-]
- H2O (WATER; mnx:WATER), H2O, charge 0, SMILES [H]O[H]
- His-Ala (MNXM1371077; sabiorkM:27182), C9H14N4O3, charge 0, SMILES CC(N=C(O)C(N)CC1=CN=CN1)C(=O)O
- angiotensin II (MNXM3036; chebi:58506), C50H71N13O12, charge 0, SMILES CC[C@H](C)[C@H](NC(=O)[C@H](CC1=CC=C(O)C=C1)NC(=O)[C@@H](NC(=O)[C@H](CCCNC(N)=[NH2+])NC(=O)[C@@H]([NH3+])CC(=O)[O-])C(C)C)C(=O)N[C@@H](CC1=CN=CN1)C(=O)N1CCC[C@H]1C(=O)N[C@@H](CC1=CC=CC=C1)C(=O)[O-]

The same reaction in each source database:
- SABIO-RK: H2O + Angiotensin I = Angiotensin II + His-Ala

Names: chymase
EC numbers: 3.4.21.39 (chymase)
Source identifiers: SABIO-RK 11916
MetaNetX MNXR130911
